Reaction: ATP + [3-Methyl-2-oxobutanoate dehydrogenase (lipoamide)] <-> ADP + [3-Methyl-2-oxobutanoate dehydrogenase (lipoamide)] phosphate (SABIO-RK)

Oryctolagus cuniculus: [3-methyl-2-oxobutanoate dehydrogenase (acetyl-transferring)] kinase (EC 2.7.11.4). Source: Isolation of rabbit liver branched chain alpha-ketoacid dehydrogenase and regulation by phosphorylation (PMID 7142221).
  [3-Methyl-2-oxobutanoate dehydrogenase (lipoamide)] + ATP => [3-Methyl-2-oxobutanoate dehydrogenase (lipoamide)] phosphate + ADP; tissue liver; cofactor Mg2+; rate law Michaelis-Menten; pH 7.1, 37 °C; concentration(Mg2+) 0 to 0.0075 M, Km(Mg2+) 2e-05 to 3e-05 M, concentration(ATP) 0.0002 M, concentration(unknown compound) 0.052 mg/ml
  ATP + [3-Methyl-2-oxobutanoate dehydrogenase (lipoamide)] => ADP + [3-Methyl-2-oxobutanoate dehydrogenase (lipoamide)] phosphate; tissue liver; cofactor Mg2+; rate law Competitive product inhibition; pH 7.1, 37 °C; concentration(Mg2+) 0.0015 M, concentration(unknown compound) 0.052 mg/ml, concentration(ATP) 2e-05 to 0.0004 M, Km(ATP) 2.5e-05 ± 1.9e-06 M, Vmax 3.408e-09 ± 6.667e-11 mol s^-1 g^-1, concentration(ADP) 0 to 0.00015 M, Ki(ADP) 0.00013 M
  [3-Methyl-2-oxobutanoate dehydrogenase (lipoamide)] + ATP => [3-Methyl-2-oxobutanoate dehydrogenase (lipoamide)] phosphate + ADP; tissue liver; inhibited by Dichloroacetate; cofactor Mg2+